# Pancreatic secretion - Homo sapiens (human)
KEGG pathway hsa04972
Organism: Homo sapiens (human) (Eukaryotes > Animals > Mammals > Primates)
Class: Organismal Systems > Digestive system

The pancreas performs both exocrine and endocrine functions. The exocrine pancreas consists of two parts, the acinar and duct cells. The primary functions of pancreatic acinar cells are to synthesize and secrete digestive enzymes. Stimulation of the cell by secretagogues such as acetylcholine (ACh) and cholecystokinin (CCK) causes the generation of an intracellular Ca2+ signal. This signal, in turn, triggers the fusion of the zymogen granules with the apical plasma membrane, leading to the polarised secretion of the enzymes. The major task of pancreatic duct cells is the secretion of fluid and bicarbonate ions (HCO3-), which neutralize the acidity of gastric contents that enter the duodenum. An increase in intracellular cAMP by secretin is one of the major signals of pancreatic HCO3- secretion. Activation of the CFTR Cl- channel and the CFTR-dependent Cl-/HCO3- exchange activities is responsible for cAMP-induced HCO3- secretion.

[Interactions and regulation]
  Acetylcholine activates CHRM3.
  CHRM3 activates GNAQ.
  GNAQ activates PLCB1 group (PLCB1, PLCB2, PLCB3, PLCB4).
  PLCB1 group activates Diacylglycerol and D-myo-Inositol 1,4,5-trisphosphate.
  Diacylglycerol activates PRKCA/PRKCB/PRKCG.
  D-myo-Inositol 1,4,5-trisphosphate activates ITPR1/ITPR2/ITPR3.
  CCK is linked to CCKAR (relation type not given).
  CCKAR activates GNAQ.
  CCKAR indirectly activates BST1/CD38.
  BST1/CD38 activates Cyclic ADP-ribose and Nicotinic acid adenine dinucleotide phosphate.
  Cyclic ADP-ribose activates RYR2.
  Nicotinic acid adenine dinucleotide phosphate activates TPCN2.
  Calcium cation acts indirectly on KCNQ1.
  Calcium cation activates CLCA1/CLCA4/CLCA2 and KCNMA1.
  Calcium cation activates RYR2.
  SCT is linked to SCTR (relation type not given).
  SCTR activates GNAS.
  GNAS activates ADCY1 group (ADCY1, ADCY2, ADCY3, ADCY5, ADCY6, ADCY7, ADCY8, ADCY9, ADCY4).
  ADCY1 group activates 3',5'-Cyclic AMP.
  3',5'-Cyclic AMP indirectly activates KCNMA1 and CFTR.

[Genes]
  PLA2G10BP (100652777): group 10 secretory phospholipase A2 [K01047; EC 3.1.1.4]
  CELA3A (10136): chymotrypsin like elastase 3A [K01345; EC 3.4.21.70]
  CEL (1056): carboxyl ester lipase [K12298; EC 3.1.1.3, 3.1.1.13]
  ADCY1 (107): adenylate cyclase 1 [K08041; EC 4.6.1.1]
  ADCY2 (108): adenylate cyclase 2 [K08042; EC 4.6.1.1]
  CFTR (1080): CF transmembrane conductance regulator [K05031; EC 5.6.1.6]
  ADCY3 (109): adenylate cyclase 3 [K08043; EC 4.6.1.1]
  ADCY5 (111): adenylate cyclase 5 [K08045; EC 4.6.1.1]
  ADCY6 (112): adenylate cyclase 6 [K08046; EC 4.6.1.1]
  ADCY7 (113): adenylate cyclase 7 [K08047; EC 4.6.1.1]
  CHRM3 (1131): cholinergic receptor muscarinic 3 [K04131]
  ADCY8 (114): adenylate cyclase 8 [K08048; EC 4.6.1.1]
  ADCY9 (115): adenylate cyclase 9 [K08049; EC 4.6.1.1]
  CLCA1 (1179): chloride channel accessory 1 [K05027]
  CPA1 (1357): carboxypeptidase A1 [K08779; EC 3.4.17.1]
  CPA2 (1358): carboxypeptidase A2 [K01298; EC 3.4.17.15]
  CPA3 (1359): carboxypeptidase A3 [K08780; EC 3.4.17.1]
  CPB1 (1360): carboxypeptidase B1 [K01291; EC 3.4.17.2]
  CPB2 (1361): carboxypeptidase B2 [K01300; EC 3.4.17.20]
  CTRB1 (1504): chymotrypsinogen B1 [K01310; EC 3.4.21.1]
  CTRL (1506): chymotrypsin like [K09632; EC 3.4.21.-]
  SLC26A3 (1811): solute carrier family 26 member 3 [K14078]
  ADCY4 (196883): adenylate cyclase 4 [K08044; EC 4.6.1.1]
  TPCN2 (219931): two pore segment channel 2 [K14077]
  CLCA4 (22802): chloride channel accessory 4 [K05030]
  PLCB1 (23236): phospholipase C beta 1 [K05858; EC 3.1.4.11]
  CELA3B (23436): chymotrypsin like elastase 3B [K01345; EC 3.4.21.70]
  ATP1B4 (23439): ATPase Na+/K+ transporting family member beta 4 [K01540]
  PLA2G2D (26279): phospholipase A2 group IID [K01047; EC 3.1.1.4]
  AMY1A (276): amylase alpha 1A [K01176; EC 3.2.1.1]
  AMY1B (277): amylase alpha 1B [K01176; EC 3.2.1.1]
  GNAQ (2776): G protein subunit alpha q [K04634]
  GNAS (2778): GNAS complex locus [K04632]
  AMY1C (278): amylase alpha 1C [K01176; EC 3.2.1.1]
  AMY2A (279): amylase alpha 2A [K01176; EC 3.2.1.1]
  AMY2B (280): amylase alpha 2B [K01176; EC 3.2.1.1]
  PLA2G2E (30814): phospholipase A2 group IIE [K01047; EC 3.1.1.4]
  ITPR1 (3708): inositol 1,4,5-trisphosphate receptor type 1 [K04958]
  ITPR2 (3709): inositol 1,4,5-trisphosphate receptor type 2 [K04959]
  ITPR3 (3710): inositol 1,4,5-trisphosphate receptor type 3 [K04960]
  KCNMA1 (3778): potassium calcium-activated channel subfamily M alpha 1 [K04936]
  KCNQ1 (3784): potassium voltage-gated channel subfamily Q member 1 [K04926]
  RHOA (387): ras homolog family member A [K04513]
  PLA2G2C (391013): phospholipase A2 group IIC [K01047; EC 3.1.1.4]
  RAB8A (4218): RAB8A, member RAS oncogene family [K07901]
  CTRB2 (440387): chymotrypsinogen B2 [K01310; EC 3.4.21.1]
  ATP1A1 (476): ATPase Na+/K+ transporting subunit alpha 1 [K01539; EC 7.2.2.13]
  ATP1A2 (477): ATPase Na+/K+ transporting subunit alpha 2 [K01539; EC 7.2.2.13]
  ATP1A3 (478): ATPase Na+/K+ transporting subunit alpha 3 [K01539; EC 7.2.2.13]
  ATP1A4 (480): ATPase Na+/K+ transporting subunit alpha 4 [K01539; EC 7.2.2.13]
  ATP1B1 (481): ATPase Na+/K+ transporting subunit beta 1 [K01540]
  ATP1B2 (482): ATPase Na+/K+ transporting subunit beta 2 [K01540]
  ATP1B3 (483): ATPase Na+/K+ transporting subunit beta 3 [K01540]
  FXYD2 (486): FXYD domain containing ion transport regulator 2 [K01538]
  ATP2A1 (487): ATPase sarcoplasmic/endoplasmic reticulum Ca2+ transporting 1 [K05853; EC 7.2.2.10]
  ATP2A2 (488): ATPase sarcoplasmic/endoplasmic reticulum Ca2+ transporting 2 [K05853; EC 7.2.2.10]
  ATP2A3 (489): ATPase sarcoplasmic/endoplasmic reticulum Ca2+ transporting 3 [K05853; EC 7.2.2.10]
  ATP2B1 (490): ATPase plasma membrane Ca2+ transporting 1 [K05850; EC 7.2.2.10]
  ATP2B2 (491): ATPase plasma membrane Ca2+ transporting 2 [K05850; EC 7.2.2.10]
  ATP2B3 (492): ATPase plasma membrane Ca2+ transporting 3 [K05850; EC 7.2.2.10]
  ATP2B4 (493): ATPase plasma membrane Ca2+ transporting 4 [K05850; EC 7.2.2.10]
  PLA2G3 (50487): phospholipase A2 group III [K01047; EC 3.1.1.4]
  CELA2B (51032): chymotrypsin like elastase 2B [K01346; EC 3.4.21.71]
  PLA2G1B (5319): phospholipase A2 group IB [K01047; EC 3.1.1.4]
  PLA2G2A (5320): phospholipase A2 group IIA [K01047; EC 3.1.1.4]
  PLA2G5 (5322): phospholipase A2 group V [K01047; EC 3.1.1.4]
  PLCB2 (5330): phospholipase C beta 2 [K05858; EC 3.1.4.11]
  PLCB3 (5331): phospholipase C beta 3 [K05858; EC 3.1.4.11]
  PLCB4 (5332): phospholipase C beta 4 [K05858; EC 3.1.4.11]
  PNLIP (5406): pancreatic lipase [K14073; EC 3.1.1.3]
  PNLIPRP1 (5407): pancreatic lipase related protein 1 [K14074; EC 3.1.1.3]
  PNLIPRP2 (5408): pancreatic lipase related protein 2 (gene/pseudogene) [K14075; EC 3.1.1.3]
  PRKCA (5578): protein kinase C alpha [K02677; EC 2.7.11.13]
  PRKCB (5579): protein kinase C beta [K02677, K19662; EC 2.7.11.13, 2.7.11.13]
  PRKCG (5582): protein kinase C gamma [K02677, K19663; EC 2.7.11.13, 2.7.11.13]
  PRSS1 (5644): serine protease 1 [K01312; EC 3.4.21.4]
  PRSS2 (5645): serine protease 2 [K01312; EC 3.4.21.4]
  PRSS3 (5646): serine protease 3 [K01312; EC 3.4.21.4]
  RAB27B (5874): RAB27B, member RAS oncogene family [K07886]
  RAC1 (5879): Rac family small GTPase 1 [K04392]
  RAP1A (5906): RAP1A, member of RAS oncogene family [K04353]
  RAP1B (5908): RAP1B, member of RAS oncogene family [K07836]
  RYR2 (6262): ryanodine receptor 2 [K04962]
  CELA2A (63036): chymotrypsin like elastase 2A [K01346; EC 3.4.21.71]
  SCT (6343): secretin [K05263]
  SCTR (6344): secretin receptor [K04588]
  PLA2G2F (64600): phospholipase A2 group IIF [K01047; EC 3.1.1.4]
  SLC4A2 (6522): solute carrier family 4 member 2 [K13855]
  SLC9A1 (6548): solute carrier family 9 member A1 [K05742]
  SLC12A2 (6558): solute carrier family 12 member 2 [K10951]
  BST1 (683): bone marrow stromal cell antigen 1 [K01242, K18152; EC 3.2.2.6, 2.4.99.20, 3.2.2.6, 2.4.99.20]
  TRPC1 (7220): transient receptor potential cation channel subfamily C member 1 [K04964]
  CA2 (760): carbonic anhydrase 2 [K18245; EC 4.2.1.1]
  PLA2G12A (81579): phospholipase A2 group XIIA [K01047; EC 3.1.1.4]
  PLA2G10 (8399): phospholipase A2 group X [K01047; EC 3.1.1.4]
  PLA2G12B (84647): phospholipase A2 group XIIB [K01047; EC 3.1.1.4]
  SLC4A4 (8671): solute carrier family 4 member 4 [K13575]
  RAB11A (8766): RAB11A, member RAS oncogene family [K07904]
  CCK (885): cholecystokinin [K05226]
  CCKAR (886): cholecystokinin A receptor [K04194]
  CD38 (952): CD38 molecule [K01242; EC 3.2.2.6, 2.4.99.20]
  RAB3D (9545): RAB3D, member RAS oncogene family [K07884]
  CLCA2 (9635): chloride channel accessory 2 [K05028]

[Compounds on the reference map, across all species]
H2O; CO2; Calcium cation; H+; Diacylglycerol; Potassium cation; HCO3-; 3',5'-Cyclic AMP; Cl-; D-myo-Inositol 1,4,5-trisphosphate; Sodium cation; Carbonic acid; Acetylcholine; Cyclic ADP-ribose; Nicotinic acid adenine dinucleotide phosphate

[Drugs]
  Acarbose (JAN/USAN/INN); Dicyclomine hydrochloride (JAN/USP); Oxyphencyclimine hydrochloride (JAN); Loxiglumide (JAN/INN); Piperidolate hydrochloride (JAN); Pirenzepine hydrochloride (USAN); Azosemide (JP18/USAN/INN); Butropium bromide (JP18/INN); Aclatonium napadisilate (JAN); Secretin (JAN/USAN/INN); Timepidium bromide hydrate (JP18); Devazepide (USAN/INN); Tarazepide (INN); Ceruletide (USAN/INN); Ceruletide diethylamine (USAN); Crofelemer (USAN); Orlistat (JAN/USP/INN); Esoxybutynin chloride (USAN); Methacholine chloride (JAN/USP/INN); Ulinastatin (JP18); Pirenzepine hydrochloride hydrate (JP18); Dicycloverine (INN); Oxyphencyclimine (INN); Piperidolate (INN); Pirenzepine (USAN/INN); Cetilistat (JAN/USAN/INN); Ivacaftor (USAN/INN); Lumacaftor (USAN/INN); Lumacaftor and ivacaftor; Tezacaftor and ivacaftor; Elexacaftor, ivacaftor and tezacaftor; Galicaftor (USAN/INN); Navocaftor (USAN/INN); Icenticaftor (USAN/INN); Vanzacaftor (USAN/INN); Vanzacaftor calcium (USAN); Vanzacaftor, tezacaftor and deutivacaftor

[Related pathways]
  Calcium signaling pathway; Tight junction; Carbohydrate digestion and absorption; Protein digestion and absorption; Fat digestion and absorption; Vitamin digestion and absorption

[References]
  Petersen OH and Tepikin AV. Polarized calcium signaling in exocrine gland cells. Annu Rev Physiol 70:273-99 (2008) doi:10.1146/annurev.physiol.70.113006.100618
  Williams JA. Regulation of acinar cell function in the pancreas. Curr Opin Gastroenterol 26:478-83 (2010) doi:10.1097/MOG.0b013e32833d11c6
  Williams JA. Regulation of pancreatic acinar cell function. Curr Opin Gastroenterol 22:498-504 (2006) doi:10.1097/01.mog.0000239863.96833.c0
  Bi Y and Williams JA. Receptor biology and signal transduction in pancreatic acinar cells. Curr Opin Gastroenterol 20:427-34 (2004) doi:10.1097/00001574-200409000-00002
  Yamasaki M et al. Organelle selection determines agonist-specific Ca2+ signals in pancreatic acinar and beta cells. J Biol Chem 279:7234-40 (2004) doi:10.1074/jbc.M311088200
  Kanno T. Ca2+ signaling in the pancreatic acinus. Pancreas 16:273-6 (1998) PMID:9548666
  Heitzmann D and Warth R. Physiology and pathophysiology of potassium channels in gastrointestinal epithelia. Physiol Rev 88:1119-82 (2008) doi:10.1152/physrev.00020.2007
  Konturek SJ et al. Neuroendocrinology of the pancreas; role of brain-gut axis in pancreatic secretion. Eur J Pharmacol 481:1-14 (2003) doi:10.1016/j.ejphar.2003.08.042
  Chu JY et al. Secretin: a pleiotrophic hormone. Ann N Y Acad Sci 1070:27-50 (2006) doi:10.1196/annals.1317.013
  Siu FK et al. Signaling mechanisms of secretin receptor. Regul Pept 137:95-104 (2006) doi:10.1016/j.regpep.2006.02.011
  Steward MC et al. Mechanisms of bicarbonate secretion in the pancreatic duct. Annu Rev Physiol 67:377-409 (2005) doi:10.1146/annurev.physiol.67.031103.153247
  Kim D and Steward MC. The role of CFTR in bicarbonate secretion by pancreatic duct and airway epithelia. J Med Invest 56 Suppl:336-42 (2009) doi:10.2152/jmi.56.336
  Whitcomb DC and Lowe ME. Human pancreatic digestive enzymes. Dig Dis Sci 52:1-17 (2007) doi:10.1007/s10620-006-9589-z
  Cancela JM et al. Two different but converging messenger pathways to intracellular Ca(2+) release: the roles of nicotinic acid adenine dinucleotide phosphate, cyclic ADP-ribose and inositol trisphosphate. EMBO J 19:2549-57 (2000) doi:10.1093/emboj/19.11.2549
  Cancela JM et al. Coordination of agonist-induced Ca2+-signalling patterns by NAADP in pancreatic acinar cells. Nature 398:74-6 (1999) doi:10.1038/18032
  Parekh AB. Calcium signaling and acute pancreatitis: specific response to a promiscuous messenger. Proc Natl Acad Sci U S A 97:12933-4 (2000) doi:10.1073/pnas.97.24.12933
  Williams JA et al. Small G proteins as key regulators of pancreatic digestive enzyme secretion. Am J Physiol Endocrinol Metab 296:E405-14 (2009) doi:10.1152/ajpendo.90874.2008
